MNXR112300: feruloyl-CoA:malonyl-CoA C-feruloyltransferase (decarboxylating)

Reaction: malonyl-CoA + (E)-feruloyl-CoA + 5 H(+) = CO2 + CoA + Feruloyl-diketide-CoA
Mass and charge balanced.
EC numbers: 2.3.1.-; 2.3.1.218 (phenylpropanoylacetyl-CoA synthase)

The same reaction in each source database:
- KEGG R08806 (feruloyl-CoA:malonyl-CoA C-feruloyltransferase (decarboxylating)): Feruloyl-CoA + Malonyl-CoA <=> Feruloyl-diketide-CoA + CoA + CO2
- MetaCyc RXN-11221: H+ + feruloyl-CoA + malonyl-CoA => feruloylacetyl-CoA + coenzyme A + CO2
- Rhea 22500: (E)-feruloyl-CoA + malonyl-CoA + H(+) = (E)-feruloylacetyl-CoA + CO2 + CoA
- ModelSEED rxn13998 (feruloyl-CoA:malonyl-CoA C-feruloyltransferase (decarboxylating); R08806): H+ + Malonyl-CoA + Feruloyl-CoA = CoA + CO2 + Feruloyl-diketide-CoA
